A human gene variant entry

## Variations
mutations; OmimVar: 107300

## Networks
Coagulation cascade (nt06514)

## Diseases
Inherited thrombophilia (H00223)
Antithrombin III deficiency (H01381)

Name of this variant: SERPINC1 mutation
KEGG variant 462v1, Homo sapiens
Type: Loss of function
Gene: SERPINC1  serpin family C member 1

## References
Patnaik MM and Moll S. Inherited antithrombin deficiency: a review. Haemophilia 14:1229-39 (2008) doi:10.1111/j.1365-2516.2008.01830.x
Zhang Y et al. The genetics of venous thromboembolism: a systematic review of thrombophilia families. J Thromb Thrombolysis 51:359-369 (2021) doi:10.1007/s11239-020-02203-7
Peng Y et al. A novel variation of SERPINC1 caused deep venous thrombosis in a Chinese family: A case report. Medicine (Baltimore) 98:e13999 (2019) doi:10.1097/MD.0000000000013999
